Rotenone
Caenorhabditis elegans, Comparative Toxicogenomics Database, MeSH D012402

Rotenone results in increased expression of mRNA:
- cyp-29A2, cyp-34A9, cyp-35A2, elt-2, gpx-6, gst-1, hsf-1, hsp-16.1, hsp-16.2, hsp-6, hsp-60, hsp-70, mtl-1, mtl-2, skn-1, sod-1 (PMID 23081760)
- icl-1, mev-1, sdha-1 (PMID 33188857)

Interactions in context:
- 3-Hydroxybutyric Acid inhibits the reaction [DJR-1.1 protein affects the susceptibility to Rotenone] (PMID 16239214)
- 3-Hydroxybutyric Acid promotes the reaction [ursodoxicoltaurine inhibits the reaction [DJR-1.1 protein affects the susceptibility to Rotenone]] (PMID 16239214)
- DJR-1.1 protein affects the susceptibility to Rotenone (PMID 16239214)
- ursodoxicoltaurine inhibits the reaction [DJR-1.1 protein affects the susceptibility to Rotenone] (PMID 16239214)
- EAT-3 gene mutant form results in increased susceptibility to Rotenone (PMID 28602540)
- FZO-1 gene mutant form results in increased susceptibility to Rotenone (PMID 28602540)
- LRK-1 protein affects the susceptibility to Rotenone (PMID 18322385, 19625511, 20067578)
- LRRK2 protein results in decreased susceptibility to Rotenone (PMID 18322385)
- 3-Hydroxybutyric Acid inhibits the reaction [PDR-1 protein affects the susceptibility to Rotenone] (PMID 16239214)
- 3-Hydroxybutyric Acid promotes the reaction [ursodoxicoltaurine inhibits the reaction [PDR-1 protein affects the susceptibility to Rotenone]] (PMID 16239214)
- PDR-1 gene mutant form affects the susceptibility to Rotenone (PMID 28602540)
- PDR-1 protein affects the susceptibility to Rotenone (PMID 16239214)
- Probucol inhibits the reaction [PDR-1 protein affects the susceptibility to Rotenone] (PMID 16239214)
- ursodoxicoltaurine inhibits the reaction [PDR-1 protein affects the susceptibility to Rotenone] (PMID 16239214)
- PINK-1 gene mutant form results in increased susceptibility to Rotenone (PMID 28602540)

Effects on cell and tissue processes:
- Rotenone affects amino acid biosynthetic process, in Body Regions (PMID 33188857)
- [Rotenone affects amino acid biosynthetic process] which results in increased abundance of Alanine, in Body Regions (PMID 33188857)
- [Carbonyl Cyanide p-Trifluoromethoxyphenylhydrazone results in increased susceptibility to Rotenone] which affects ATP metabolic process, in Body Regions (PMID 33188857)
- [[Carbonyl Cyanide p-Trifluoromethoxyphenylhydrazone results in increased susceptibility to Rotenone] which affects ATP metabolic process] which results in decreased abundance of Adenosine Triphosphate, in Body Regions (PMID 33188857)
- [Dicyclohexylcarbodiimide results in increased susceptibility to Rotenone] which affects ATP metabolic process, in Body Regions (PMID 33188857)
- [[Dicyclohexylcarbodiimide results in increased susceptibility to Rotenone] which affects ATP metabolic process] which results in decreased abundance of Adenosine Triphosphate, in Body Regions (PMID 33188857)
- [malonic acid results in increased susceptibility to Rotenone] which affects ATP metabolic process, in Body Regions (PMID 33188857)
- [[malonic acid results in increased susceptibility to Rotenone] which affects ATP metabolic process] which results in decreased abundance of Adenosine Triphosphate, in Body Regions (PMID 33188857)
- Rotenone affects fatty acid beta-oxidation, in Body Regions (PMID 33188857)
- [Rotenone affects fatty acid beta-oxidation] which results in increased abundance of acylcarnitine metabolite, in Body Regions (PMID 33188857)
- Rotenone results in decreased growth, in Body Regions (PMID 33188857)
- Rotenone affects organic acid metabolic process, in Body Regions (PMID 33188857)
- [Rotenone affects organic acid metabolic process] which results in increased abundance of Lactic Acid, in Body Regions (PMID 33188857)
- [Rotenone affects organic acid metabolic process] which results in increased abundance of malic acid, in Body Regions (PMID 33188857)
- [Rotenone affects organic acid metabolic process] which results in increased abundance of Pyruvic Acid, in Body Regions (PMID 33188857)
